Organism: Mus musculus

Ligands in cell-cell communication lists:
- Lgals9 (Galectin-9): listed by CellChatDB v2, ConnectomeDB2025; GALECTIN signalling; secreted signaling; PMID 30120235

Receptor: Ighm
Protein name: Immunoglobulin heavy constant mu